Pathway: L-ascorbate degradation
Organism: Salmonella newport (strain SL254)

Class: Cofactor degradation

Sub-pathway: D-xylulose 5-phosphate from L-ascorbate
Step 1 of 4: Probable L-ascorbate-6-phosphate lactonase UlaG, gene ulaG (SNSL254_A4743), UniProt B4T3E3, EC 3.1.1.-
  L-ascorbate 6-phosphate + H2O = 3-dehydro-L-gulonate 6-phosphate [RHEA:28803]
  Cofactors: a divalent metal cation
  Location: Cytoplasm
  Evidence for the pathway: by sequence model
Step 2 of 4: 3-keto-L-gulonate-6-phosphate decarboxylase UlaD, gene ulaD (SNSL254_A4747), UniProt B4T3E7, EC 4.1.1.85
  3-dehydro-L-gulonate 6-phosphate + H(+) = L-xylulose 5-phosphate + CO2 [RHEA:14353]
  Cofactors: Mg(2+)
  Evidence for the pathway: by sequence model
